TNFSF15
Organism: Homo sapiens
Protein name: Tumor necrosis factor ligand superfamily member 15

Receptors in cell-cell communication lists:
- TNFRSF25 (Tumor necrosis factor receptor superfamily member 25): listed by CellChatDB (via LIANA), CellChatDB v2, CellPhoneDB (via LIANA), CellPhoneDB v5, CellTalkDB, Cellinker (via LIANA), ConnectomeDB2025, Guide to Pharmacology (via LIANA), HPMR (via LIANA), ICELLNET (via LIANA), ICELLNET v2, LIANA consensus, LRdb, NicheNet v1, NicheNet v2, OmniPath ligrecextra, Qiao 2014, Ramilowski 2015, connectomeDB2020, iTALK; VEGI signalling; secreted signaling; KEGG: hsa04060; Signaling by Tumor necrosis factor; ligand-receptor; Cytokine: TNF; plasma membrane; secreted ligand; literature supported; stimulation; PMID 11239407, 11911831, 14585074, 21300286, 20403353
- TNFRSF6B (Tumor necrosis factor receptor superfamily member 6B): listed by CellPhoneDB v5, CellTalkDB, Cellinker (via LIANA), HPMR (via LIANA), ICELLNET (via LIANA), ICELLNET v2, LIANA consensus, LRdb, NicheNet v2, OmniPath ligrecextra, Qiao 2014, Ramilowski 2015, connectomeDB2020, iTALK; Signaling by Tumor necrosis factor; ligand-receptor; Cytokine: TNF; plasma membrane; secreted ligand; literature supported; stimulation; PMID 11239407, 11911831, 21300286, 14697332
- CCR9 (C-C chemokine receptor type 9): listed by Kirouac 2010 (via LIANA), OmniPath ligrecextra